Compound: (-)-Isomenthone
KEGG compound C17125
Also called: l-Isomenthone

Properties:
Formula: C10H18O
Exact mass: 154.1358
Mol weight: 154.25

Classification:
Lipids > PR  Prenol lipids > PR01 Isoprenoids > PR0102 C10 isoprenoids (monoterpenes) > PR010209 Menthane monoterpenoids

Cross-references:
CAS: 18309-28-9
PubChem: 96023590
KNApSAcK: C00010904 C00037333
NIKKAJI: J100.108F
